Brown adipose tissues
Organism: Homo sapiens
Source: UniProt tissue, tissue

Members (3):
1. ANKRD23, METRNL, UCP3